Relations of Homo sapiens LBX1 in Comparative Toxicogenomics Database, through Pathway Commons
Gene-to-gene relations here were derived automatically, often by joining two papers through a shared chemical. They need not mean that one gene acts on the other.

LBX1 is affected by CGP 52608 [PMID 28238834]; Resveratrol [PMID 23557933]; aflatoxin B1 [PMID 27153756]; arsenite(3-) [PMID 23974009]; benzo[a]pyrene [PMID 27901495].
LBX1 is in a complex with RORA.